Cucurbitacin Q
KEGG compound C08805

Properties:
Formula: C32H48O8
Exact mass: 560.3349
Mol weight: 560.72

Classification:
Lipids > ST  Sterol lipids > ST01 Sterols > ST0101 Cholesterol and derivatives
Phytochemical compounds > Terpenoids > Triterpenoids (C30) > Cucurbitanes

Cross-references:
CAS: 25383-25-9
PubChem: 10998
ChEBI: 3952
LIPIDMAPS: LMST01010115
KNApSAcK: C00003693
J-GLOBAL: J16.896C
